UDP-N-acetyl-D-galactosamine biosynthesis II (MetaCyc pathway; reactions matched in BKMS-react)

1. N-acetyl-alpha-D-glucosamine 1-phosphate = N-acetyl-D-glucosamine 6-phosphate
   enzyme: phosphoglucomutase (alpha-D-glucose-1,6-bisphosphate-dependent) (EC 5.4.2.2) [Homo sapiens PGM1, PGM2; Mus musculus Pgm1, Pgm2; Saccharomyces cerevisiae S288C PGM1, PGM2; Escherichia coli K-12 pgm; Arabidopsis thaliana At1g23190, At1g70730, PGMP; Bacillus subtilis subsp. subtilis str. 168 pgcA]; phosphoacetylglucosamine mutase (EC 5.4.2.3) [Homo sapiens PGM3; Mus musculus Pgm3; Saccharomyces cerevisiae S288C PCM1; Arabidopsis thaliana DRT101]; phosphomannomutase (EC 5.4.2.8) [Homo sapiens PMM1, PMM2; Mus musculus Pmm1, Pmm2; Saccharomyces cerevisiae S288C SEC53; Escherichia coli K-12 manB; Arabidopsis thaliana PMM]
   note: intermediate (see [CPD:C04461]); natural substrates
   ids: KEGG R08193; MetaCyc PHOSACETYLGLUCOSAMINEMUT-RXN; SABIO-RK 11321; BRENDA BR19
2. UTP + N-acetyl-alpha-D-glucosamine 1-phosphate = diphosphate + UDP-N-acetyl-alpha-D-glucosamine
   enzyme: UDP-N-acetylglucosamine diphosphorylase (EC 2.7.7.23) [Homo sapiens UAP1; Mus musculus Uap1; Saccharomyces cerevisiae S288C QRI1; Escherichia coli K-12 glmU; Arabidopsis thaliana GLCNAC1PUT1, GLCNAC1PUT2; Bacillus subtilis subsp. subtilis str. 168 glmU]; UTP-monosaccharide-1-phosphate uridylyltransferase (EC 2.7.7.64) [Arabidopsis thaliana USP]; UDP-N-acetylgalactosamine diphosphorylase (EC 2.7.7.83) [Homo sapiens UAP1; Mus musculus Uap1; Arabidopsis thaliana GLCNAC1PUT1, GLCNAC1PUT2]; glucosamine-1-phosphate N-acetyltransferase (EC 2.3.1.157) [Escherichia coli K-12 glmU; Bacillus subtilis subsp. subtilis str. 168 glmU]
   note: natural substrates
   ids: KEGG R00416; MetaCyc NAG1P-URIDYLTRANS-RXN; SABIO-RK 870,871; BRENDA BR47870
3. alpha-D-glucose 6-phosphate = beta-D-fructofuranose 6-phosphate
   enzyme: glucose-6-phosphate isomerase (EC 5.3.1.9) [Homo sapiens GPI; Mus musculus Gpi; Saccharomyces cerevisiae S288C PGI1; Escherichia coli K-12 pgi; Arabidopsis thaliana PGI1, PGIC; Bacillus subtilis subsp. subtilis str. 168 pgi]
   note: reversible; natural substrates
   ids: KEGG R02740; MetaCyc PGLUCISOM-RXN; BRENDA BR240
4. acetyl-CoA + D-glucosamine 6-phosphate = CoA + N-acetyl-D-glucosamine 6-phosphate
   enzyme: glucosamine-phosphate N-acetyltransferase (EC 2.3.1.4) [Homo sapiens GNPNAT1; Mus musculus Gnpnat1; Saccharomyces cerevisiae S288C GNA1; Arabidopsis thaliana GNA1]
   note: natural substrates
   ids: KEGG R02058; MetaCyc GLUCOSAMINEPNACETYLTRANS-RXN; SABIO-RK 2075; BRENDA BR44040
5. D-glucosamine 6-phosphate + H2O = D-fructose 6-phosphate + NH3
   enzyme: glucosamine-6-phosphate deaminase (EC 3.5.99.6) [Homo sapiens GNPDA1, GNPDA2; Mus musculus Gnpda1, Gnpda2; Escherichia coli K-12 nagB; Bacillus subtilis subsp. subtilis str. 168 gamA, nagB]
   note: natural substrates
   ids: KEGG R00765; MetaCyc GLUCOSAMINE-6-P-DEAMIN-RXN; SABIO-RK 34; BRENDA BS363214
6. ATP + alpha-D-glucose = ADP + D-glucose 6-phosphate
   enzyme: glucokinase (EC 2.7.1.2) [Saccharomyces cerevisiae S288C EMI2, GLK1; Escherichia coli K-12 glk; Bacillus subtilis subsp. subtilis str. 168 glcK]; fructokinase (EC 2.7.1.4) [Escherichia coli K-12 mak; Arabidopsis thaliana At2g31390, At1g06030, At1g06020, At3g59480, At4g10260, At1g66430, At5g51830, At1g50390; Bacillus subtilis subsp. subtilis str. 168 gmuE]; allose kinase (EC 2.7.1.55) [Escherichia coli K-12 alsK]; N-acetylglucosamine kinase (EC 2.7.1.59) [Homo sapiens NAGK; Mus musculus Nagk; Saccharomyces cerevisiae S288C NGK1; Escherichia coli K-12 nagK]; N-acylmannosamine kinase (EC 2.7.1.60) [Homo sapiens GNE, NAGK; Mus musculus Gne, Nagk; Escherichia coli K-12 nanK]; glucose-6-phosphatase (EC 3.1.3.9) [Homo sapiens G6PC1, G6PC2, G6PC3; Mus musculus G6pc1, G6pc2, G6pc3]; hexokinase (EC 2.7.1.1) [Homo sapiens HKDC1, HK1, HK2, HK3, GCK; Mus musculus Hkdc1, Hk1, Hk2, Hk3, Gck; Saccharomyces cerevisiae S288C HXK1, HXK2; Arabidopsis thaliana HXK1, HXK2, HXK3, At3g20040, At1g47840, At4g37840]
   note: natural substrates
   ids: KEGG R00299; MetaCyc GLUCOKIN-RXN; SABIO-RK 6915,793,9175; BRENDA BR47759,BS452237
7. UDP-N-acetyl-alpha-D-glucosamine = UDP-N-acetyl-alpha-D-galactosamine
   enzyme: UDP-glucose 4-epimerase (EC 5.1.3.2) [Homo sapiens GALE; Mus musculus Gale; Saccharomyces cerevisiae S288C GAL10; Escherichia coli K-12 galE; Arabidopsis thaliana UGE1, UGE2, UGE3, UGE4, UGE5; Bacillus subtilis subsp. subtilis str. 168 galE]; UDP-N-acetylglucosamine 4-epimerase (EC 5.1.3.7) [Homo sapiens GALE; Mus musculus Gale; Bacillus subtilis subsp. subtilis str. 168 galE]
   note: natural substrates
   ids: KEGG R00418; MetaCyc UDP-N-ACETYLGLUCOSAMINE-4-EPIMERASE-RXN; SABIO-RK 873,9890; BRENDA BR201
Gene names in square brackets are Swiss-Prot proteins with that EC number.